EC 2.3.1.157: glucosamine-1-phosphate N-acetyltransferase (part 1 of 2)

Class: Transferases (EC 2.-.-.-) > Acyltransferases (EC 2.3.-.-) > Transferring groups other than amino-acyl groups (EC 2.3.1.-)
Reaction catalysed:
- alpha-D-glucosamine 1-phosphate + acetyl-CoA = N-acetyl-alpha-D-glucosamine 1-phosphate + CoA + H(+)
Rhea reactions: alpha-D-glucosamine 1-phosphate + acetyl-CoA = N-acetyl-alpha-D-glucosamine 1-phosphate + CoA + H(+) (RHEA:13725)
Comments:
- The enzyme from several bacteria has been shown to be bifunctional and also to possess the activity of EC 2.7.7.23.
Cofactors recorded on its proteins: Mg(2+) (596), Co(2+) (3), Ca(2+) (1), Mn(2+) (1)
Pathways recorded on its proteins:
- Nucleotide-sugar biosynthesis; UDP-N-acetyl-alpha-D-glucosamine biosynthesis; N-acetyl-alpha-D-glucosamine 1-phosphate from alpha-D-glucosamine 6-phosphate (route II) (603)
- Nucleotide-sugar biosynthesis; UDP-N-acetyl-alpha-D-glucosamine biosynthesis; UDP-N-acetyl-alpha-D-glucosamine from N-acetyl-alpha-D-glucosamine 1-phosphate (603)
- Bacterial outer membrane biogenesis; LPS lipid A biosynthesis (596)

Swiss-Prot proteins (603 in 603 organisms):
- Acaryochloris marina (strain MBIC 11017): glmU (B0C3K5)
- Acetivibrio thermocellus (strain ATCC 27405 / DSM 1237 / JCM 9322 / NBRC 103400 / NCIMB 10682 / NRRL B-4536 / VPI 7372) (Clostridium thermocellum): glmU (A3DIP9)
- Acholeplasma laidlawii (strain PG-8A): glmU (A9NH16)
- Acidiphilium cryptum (strain JF-5): glmU (A5G0T8)
- Acidithiobacillus ferrooxidans (strain ATCC 23270 / DSM 14882 / CIP 104768 / NCIMB 8455) (Ferrobacillus ferrooxidans (strain ATCC 23270)): glmU (B7JB82)
- Acidithiobacillus ferrooxidans (strain ATCC 53993 / BNL-5-31) (Leptospirillum ferrooxidans (ATCC 53993)): glmU (B5ER40)
- Acidovorax ebreus (strain TPSY) (Diaphorobacter sp. (strain TPSY)): glmU (B9MD63)
- Acidovorax sp. (strain JS42): glmU (A1W3Q7)
- Acinetobacter baumannii (strain ACICU): glmU (B2I2B5)
- Acinetobacter baumannii (strain AYE): glmU (B0V9X1)
- Acinetobacter baumannii (strain SDF): glmU (B0VPT6)
- Acinetobacter baylyi (strain ATCC 33305 / BD413 / ADP1): glmU (Q6F6U9)
- Actinobacillus pleuropneumoniae serotype 3 (strain JL03): glmU (B0BUE6)
- Actinobacillus pleuropneumoniae serotype 5b (strain L20): glmU (A3MZV4)
- Actinobacillus pleuropneumoniae serotype 7 (strain AP76): glmU (B3H116)
- Actinobacillus succinogenes (strain ATCC 55618 / DSM 22257 / CCUG 43843 / 130Z): glmU (A6VLS5)
- Aeromonas hydrophila subsp. hydrophila (strain ATCC 7966 / DSM 30187 / BCRC 13018 / CCUG 14551 / JCM 1027 / KCTC 2358 / NCIMB 9240 / NCTC 8049): glmU (A0KQX6)
- Afipia carboxidovorans (strain ATCC 49405 / DSM 1227 / KCTC 32145 / OM5) (Oligotropha carboxidovorans): glmU (B6JFB2)
- Agrobacterium fabrum (strain C58 / ATCC 33970) (Agrobacterium tumefaciens (strain C58)): glmU (Q8UEH0)
- Albidiferax ferrireducens (strain ATCC BAA-621 / DSM 15236 / T118) (Rhodoferax ferrireducens): glmU (Q21ZH9)
- Alcanivorax borkumensis (strain ATCC 700651 / DSM 11573 / NCIMB 13689 / SK2): glmU (Q0VKX6)
- Aliarcobacter butzleri (strain RM4018) (Arcobacter butzleri): glmU (A8EWU5)
- Aliivibrio fischeri (strain ATCC 700601 / ES114) (Vibrio fischeri): glmU (Q5E1N9)
- Aliivibrio fischeri (strain MJ11) (Vibrio fischeri): glmU (B5FCY9)
- Aliivibrio salmonicida (strain LFI1238) (Vibrio salmonicida (strain LFI1238)): glmU (B6EHG2)
- Alkalilimnicola ehrlichii (strain ATCC BAA-1101 / DSM 17681 / MLHE-1): glmU (Q0A4N0)
- Alkaliphilus metalliredigens (strain QYMF): glmU (A6TJM5)
- Alkaliphilus oremlandii (strain OhILAs) (Clostridium oremlandii (strain OhILAs)): glmU (A8MK45)
- Alteromonas mediterranea (strain DSM 17117 / CIP 110805 / LMG 28347 / Deep ecotype): glmU (B4S0Y2)
- Anaeromyxobacter dehalogenans (strain 2CP-C): glmU (Q2IGL4)
- Anaeromyxobacter dehalogenans (strain ATCC BAA-258 / DSM 21875 / 2CP-1): glmU (B8J9N1)
- Anaeromyxobacter sp. (strain Fw109-5): glmU (A7H7I2)
- Anaeromyxobacter sp. (strain K): glmU (B4UGJ1)
- Anaplasma marginale (strain Florida): glmU (B9KHH2)
- Anaplasma marginale (strain St. Maries): glmU (Q5PBV0)
- Aquifex aeolicus (strain VF5): glmU (O66863)
- Aromatoleum aromaticum (strain DSM 19018 / LMG 30748 / EbN1) (Azoarcus sp. (strain EbN1)): glmU (Q5P5P9)
- Azoarcus olearius: glmU (A1KBP7)
- Azorhizobium caulinodans (strain ATCC 43989 / DSM 5975 / JCM 20966 / LMG 6465 / NBRC 14845 / NCIMB 13405 / ORS 571): glmU (A8I4D4)
- Azotobacter vinelandii (strain DJ / ATCC BAA-1303): glmU (C1DMJ0)
- Bacillus anthracis: glmU (Q81VZ1)
- Bacillus anthracis (strain A0248): glmU (C3P9J5)
- Bacillus anthracis (strain CDC 684 / NRRL 3495): glmU (C3LJ22)
- Bacillus caldolyticus: glmU (P42817)
- Bacillus cereus (strain 03BB102): glmU (C1ESX9)
- Bacillus cereus (strain AH187): glmU (B7HPW0)
- Bacillus cereus (strain AH820): glmU (B7JK56)
- Bacillus cereus (strain ATCC 10987 / NRS 248): glmU (Q73FF9)
- Bacillus cereus (strain ATCC 14579 / DSM 31 / CCUG 7414 / JCM 2152 / NBRC 15305 / NCIMB 9373 / NCTC 2599 / NRRL B-3711): glmU (Q81J98)
- Bacillus cereus (strain B4264): glmU (B7HIL7)
- Bacillus cereus (strain G9842): glmU (B7ISV9)
- Bacillus cereus (strain Q1): glmU (B9IZD2)
- Bacillus cereus (strain ZK / E33L): glmU (Q63HI4)
- Bacillus cytotoxicus (strain DSM 22905 / CIP 110041 / 391-98 / NVH 391-98): glmU (A7GJW1)
- Bacillus licheniformis (strain ATCC 14580 / DSM 13 / JCM 2505 / CCUG 7422 / NBRC 12200 / NCIMB 9375 / NCTC 10341 / NRRL NRS-1264 / Gibson 46): glmU (Q65PH1)
- Bacillus mycoides (strain KBAB4) (Bacillus weihenstephanensis): glmU (A9VN62)
- Bacillus subtilis (strain 168): glmU (P14192)
- Bacillus thuringiensis (strain Al Hakam): glmU (A0R8C1)
- Bacillus thuringiensis subsp. konkukian (strain 97-27): glmU (Q6HPW8)
- Bacillus velezensis (strain DSM 23117 / BGSC 10A6 / LMG 26770 / FZB42) (Bacillus amyloliquefaciens subsp. plantarum): glmU (A7Z0H3)
- Bartonella bacilliformis (strain ATCC 35685 / KC583 / Herrer 020/F12,63): glmU (A1USU8)
- Bartonella henselae (strain ATCC 49882 / DSM 28221 / CCUG 30454 / Houston 1) (Rochalimaea henselae): glmU (Q6G321)
- Bartonella quintana (strain Toulouse) (Rochalimaea quintana): glmU (Q6FZH5)
- Bartonella tribocorum (strain DSM 28219 / CCUG 45778 / CIP 105476 / IBS 506): glmU (A9IVJ6)
- Baumannia cicadellinicola subsp. Homalodisca coagulata: glmU (Q1LTV6)
- Bdellovibrio bacteriovorus (strain ATCC 15356 / DSM 50701 / NCIMB 9529 / HD100): glmU (Q6MHV9)
- Bifidobacterium adolescentis (strain ATCC 15703 / DSM 20083 / NCTC 11814 / E194a): glmU (A1A1R9)
- Bifidobacterium animalis subsp. lactis (strain AD011): glmU (B8DU78)
- Bifidobacterium longum (strain DJO10A): glmU (B3DSP5)
- Bifidobacterium longum (strain NCC 2705): glmU (Q8G5P1)
- Bifidobacterium longum subsp. infantis (strain ATCC 15697 / DSM 20088 / JCM 1222 / NCTC 11817 / S12): glmU (B7GSX2)
- Blochmanniella floridana: glmU (Q7VQV4)
- Blochmanniella pennsylvanica (strain BPEN): glmU (Q494C1)
- Bordetella avium (strain 197N): glmU (Q2KTX5)
- Bordetella bronchiseptica (strain ATCC BAA-588 / NCTC 13252 / RB50) (Alcaligenes bronchisepticus): glmU (Q7WE21)
- Bordetella parapertussis (strain 12822 / ATCC BAA-587 / NCTC 13253): glmU (Q7W321)
- Bordetella pertussis (strain Tohama I / ATCC BAA-589 / NCTC 13251): glmU (Q7VT27)
- Bordetella petrii (strain ATCC BAA-461 / DSM 12804 / CCUG 43448 / CIP 107267 / Se-1111R): glmU (A9HWM1)
- Bradyrhizobium diazoefficiens (strain JCM 10833 / BCRC 13528 / IAM 13628 / NBRC 14792 / USDA 110): glmU (Q89LD7)
- Bradyrhizobium sp. (strain ORS 278): glmU (A4YUF4)
- Brevibacillus brevis (strain 47 / JCM 6285 / NBRC 100599): glmU (C0ZHD4)
- Brucella abortus (strain 2308): glmU (Q2YKK2)
- Brucella abortus (strain S19): glmU (B2SB72)
- Brucella abortus biovar 1 (strain 9-941): glmU (Q577Y2)
- Brucella anthropi (strain ATCC 49188 / DSM 6882 / CCUG 24695 / JCM 21032 / LMG 3331 / NBRC 15819 / NCTC 12168 / Alc 37) (Ochrobactrum anthropi): glmU (A6X546)
- Brucella canis (strain ATCC 23365 / NCTC 10854 / RM-666): glmU (A9MBM3)
- Brucella melitensis biotype 1 (strain ATCC 23456 / CCUG 17765 / NCTC 10094 / 16M): glmU (Q8YC48)
- Brucella melitensis biotype 2 (strain ATCC 23457): glmU (C0RLA4)
- Brucella suis (strain ATCC 23445 / NCTC 10510): glmU (A9WYQ2)
- Brucella suis biovar 1 (strain 1330): glmU (Q8FW78)
- Buchnera aphidicola subsp. Acyrthosiphon pisum (strain 5A): glmU (B8D8J0)
- Buchnera aphidicola subsp. Acyrthosiphon pisum (strain APS) (Acyrthosiphon pisum symbiotic bacterium): glmU (P57139)
- Buchnera aphidicola subsp. Acyrthosiphon pisum (strain Tuc7): glmU (B8D6U4)
- Buchnera aphidicola subsp. Baizongia pistaciae (strain Bp): glmU (Q89B26)
- Buchnera aphidicola subsp. Schizaphis graminum (strain Sg): glmU (Q8KA74)
- Burkholderia ambifaria (strain ATCC BAA-244 / DSM 16087 / CCUG 44356 / LMG 19182 / AMMD) (Burkholderia cepacia (strain AMMD)): glmU (Q0BB89)
- Burkholderia ambifaria (strain MC40-6): glmU (B1YP62)
- Burkholderia cenocepacia (strain ATCC BAA-245 / DSM 16553 / LMG 16656 / NCTC 13227 / J2315 / CF5610) (Burkholderia cepacia (strain J2315)): glmU (B4E935)
- Burkholderia cenocepacia (strain HI2424): glmU (A0KB52)
- Burkholderia lata (strain ATCC 17760 / DSM 23089 / LMG 22485 / NCIMB 9086 / R18194 / 383): glmU (Q39C92)
- Burkholderia mallei (strain ATCC 23344): glmU (Q62EP0)
- Burkholderia mallei (strain NCTC 10247): glmU (A3MND6)
- Burkholderia mallei (strain SAVP1): glmU (A1V7Z3)
- Burkholderia multivorans (strain ATCC 17616 / 249): glmU (A9AKB1)
- Burkholderia orbicola (strain AU 1054): glmU (Q1BSY8)
- Burkholderia orbicola (strain MC0-3): glmU (B1JZU8)
- Burkholderia pseudomallei (strain 1106a): glmU (A3NQK0)
- Burkholderia pseudomallei (strain 1710b): glmU (Q3JWX1)
- Burkholderia pseudomallei (strain 668): glmU (A3N4V7)
- Burkholderia pseudomallei (strain K96243): glmU (Q63Y75)
- Burkholderia thailandensis (strain ATCC 700388 / DSM 13276 / CCUG 48851 / CIP 106301 / E264): glmU (Q2T1V2)
- Burkholderia vietnamiensis (strain G4 / LMG 22486) (Burkholderia cepacia (strain R1808)): glmU (A4JIF7)
- Caldanaerobacter subterraneus subsp. tengcongensis (strain DSM 15242 / JCM 11007 / NBRC 100824 / MB4) (Thermoanaerobacter tengcongensis): glmU (Q8R752)
- Caldicellulosiruptor saccharolyticus (strain ATCC 43494 / DSM 8903 / Tp8T 6331): glmU (A4XIS1)
- Campylobacter concisus (strain 13826): glmU (A7ZCS8)
- Campylobacter curvus (strain 525.92): glmU (A7GY50)
- Campylobacter fetus subsp. fetus (strain 82-40): glmU (A0RNZ5)
- Campylobacter hominis (strain ATCC BAA-381 / DSM 21671 / CCUG 45161 / LMG 19568 / NCTC 13146 / CH001A): glmU (A7I1Y8)
- Campylobacter jejuni (strain RM1221): glmU (Q5HUX5)
- Campylobacter jejuni subsp. doylei (strain ATCC BAA-1458 / RM4099 / 269.97): glmU (A7H432)
- Campylobacter jejuni subsp. jejuni serotype O:2 (strain ATCC 700819 / NCTC 11168): glmU (Q9PPA2)
- Campylobacter jejuni subsp. jejuni serotype O:23/36 (strain 81-176): glmU (A1VZG5)
- Campylobacter jejuni subsp. jejuni serotype O:6 (strain 81116 / NCTC 11828): glmU (A8FLN0)
- Campylobacter lari (strain RM2100 / D67 / ATCC BAA-1060): glmU (B9KCL5)
- Carboxydothermus hydrogenoformans (strain ATCC BAA-161 / DSM 6008 / Z-2901): glmU (Q3AFM0)
- Caulobacter vibrioides (strain ATCC 19089 / CIP 103742 / CB 15) (Caulobacter crescentus): glmU (Q9A5Z3)
- Caulobacter vibrioides (strain NA1000 / CB15N) (Caulobacter crescentus): glmU (B8GYT1)
- Cellvibrio japonicus (strain Ueda107) (Pseudomonas fluorescens subsp. cellulosa): glmU (B3PIS4)
- Cereibacter sphaeroides (strain ATCC 17023 / DSM 158 / JCM 6121 / CCUG 31486 / LMG 2827 / NBRC 12203 / NCIMB 8253 / ATH 2.4.1.) (Rhodobacter sphaeroides): glmU (Q3J3H0)
- Cereibacter sphaeroides (strain ATCC 17025 / ATH 2.4.3) (Rhodobacter sphaeroides): glmU (A4WU43)
- Chelativorans sp. (strain BNC1): glmU (Q11HG1)
- Chromobacterium violaceum (strain ATCC 12472 / DSM 30191 / JCM 1249 / CCUG 213 / NBRC 12614 / NCIMB 9131 / NCTC 9757 / MK): glmU (Q7MBG1)
- Chromohalobacter israelensis (strain ATCC BAA-138 / DSM 3043 / CIP 106854 / NCIMB 13768 / 1H11) (Chromohalobacter salexigens): glmU (Q1QSD2)
- Citrobacter koseri (strain ATCC BAA-895 / CDC 4225-83 / SGSC4696): glmU (A8ACN3)
- Clavibacter sepedonicus (Clavibacter michiganensis subsp. sepedonicus): glmU (B0RHI9)
- Clostridioides difficile (strain 630) (Peptoclostridium difficile): glmU (Q181B4)
- Clostridium acetobutylicum (strain ATCC 824 / DSM 792 / JCM 1419 / IAM 19013 / LMG 5710 / NBRC 13948 / NRRL B-527 / VKM B-1787 / 2291 / W): glmU (Q97E92)
- Clostridium beijerinckii (strain ATCC 51743 / NCIMB 8052) (Clostridium acetobutylicum): glmU (A6LPJ1)
- Clostridium botulinum (strain 657 / Type Ba4): glmU (C3KWA1)
- Clostridium botulinum (strain ATCC 19397 / Type A): glmU (A7FPK2)
- Clostridium botulinum (strain Alaska E43 / Type E3): glmU (B2UXS6)
- Clostridium botulinum (strain Eklund 17B / Type B): glmU (B2TI07)
- Clostridium botulinum (strain Hall / ATCC 3502 / NCTC 13319 / Type A): glmU (A5I7S0)
- Clostridium botulinum (strain Kyoto / Type A2): glmU (C1FNF1)
- Clostridium botulinum (strain Langeland / NCTC 10281 / Type F): glmU (A7GJD9)
- Clostridium botulinum (strain Loch Maree / Type A3): glmU (B1KTE7)
- Clostridium botulinum (strain Okra / Type B1): glmU (B1IH02)
- Clostridium kluyveri (strain ATCC 8527 / DSM 555 / NBRC 12016 / NCIMB 10680 / K1): glmU (A5N4I5)
- Clostridium kluyveri (strain NBRC 12016): glmU (B9DY47)
- Clostridium novyi (strain NT): glmU (A0PXK8)
- Clostridium perfringens (strain 13 / Type A): glmU (Q8XHJ3)
- Clostridium perfringens (strain ATCC 13124 / DSM 756 / JCM 1290 / NCIMB 6125 / NCTC 8237 / Type A): glmU (Q0TMG3)
- Clostridium perfringens (strain SM101 / Type A): glmU (Q0SQ61)
- Clostridium tetani (strain Massachusetts / E88): glmU (Q899I9)
- Colwellia psychrerythraea (strain 34H / ATCC BAA-681) (Vibrio psychroerythus): glmU (Q47UE0)
- Corynebacterium aurimucosum (strain ATCC 700975 / DSM 44827 / CIP 107346 / CN-1) (Corynebacterium nigricans): glmU (C3PF87)
- Corynebacterium diphtheriae (strain ATCC 700971 / NCTC 13129 / Biotype gravis): glmU (Q6NI74)
- Corynebacterium efficiens (strain DSM 44549 / YS-314 / AJ 12310 / JCM 11189 / NBRC 100395): glmU (Q8FQV1)
- Corynebacterium glutamicum (strain ATCC 13032 / DSM 20300 / JCM 1318 / BCRC 11384 / CCUG 27702 / LMG 3730 / NBRC 12168 / NCIMB 10025 / NRRL B-2784 / 534): glmU (Q8NRU8)
- Corynebacterium glutamicum (strain R): glmU (A4QCS3)
- Corynebacterium jeikeium (strain K411): glmU (Q4JU42)
- Coxiella burnetii (strain CbuG_Q212) (Coxiella burnetii (strain Q212)): glmU (B6J2E2)
- Coxiella burnetii (strain CbuK_Q154) (Coxiella burnetii (strain Q154)): glmU (B6J965)
- Coxiella burnetii (strain Dugway 5J108-111): glmU (A9KBF4)
- Coxiella burnetii (strain RSA 331 / Henzerling II): glmU (A9NBD3)
- Coxiella burnetii (strain RSA 493 / Nine Mile phase I): glmU (Q83AF3)
- Cronobacter sakazakii (strain ATCC BAA-894) (Enterobacter sakazakii): glmU (A7MMY0)
- Cupriavidus metallidurans (strain ATCC 43123 / DSM 2839 / NBRC 102507 / CH34) (Ralstonia metallidurans): glmU (Q1LS04)
- Cupriavidus necator (strain ATCC 17699 / DSM 428 / KCTC 22496 / NCIMB 10442 / H16 / Stanier 337) (Ralstonia eutropha): glmU (Q0KF07)
- Cupriavidus pinatubonensis (strain JMP 134 / LMG 1197) (Cupriavidus necator (strain JMP 134)): glmU (Q476S2)
- Cupriavidus taiwanensis (strain DSM 17343 / BCRC 17206 / CCUG 44338 / CIP 107171 / LMG 19424 / R1) (Ralstonia taiwanensis (strain LMG 19424)): glmU (B2AGH8)
- Cutibacterium acnes (strain DSM 16379 / KPA171202) (Propionibacterium acnes): glmU (Q6AAD3)
- Cyanothece sp. (strain PCC 7425 / ATCC 29141): glmU (B8HXB5)
- Dechloromonas aromatica (strain RCB): glmU (Q47JK2)
- Deinococcus geothermalis (strain DSM 11300 / CIP 105573 / AG-3a): glmU (Q1IWX3)
- Deinococcus radiodurans (strain ATCC 13939 / DSM 20539 / JCM 16871 / CCUG 27074 / LMG 4051 / NBRC 15346 / NCIMB 9279 / VKM B-1422 / R1): glmU (Q9RW61)
- Desulfitobacterium hafniense (strain DSM 10664 / DCB-2): glmU (B8FY55)
- Desulfitobacterium hafniense (strain Y51): glmU (Q251V1)
- Desulforamulus reducens (strain ATCC BAA-1160 / DSM 100696 / MI-1) (Desulfotomaculum reducens): glmU (A4J0P6)
- Desulforudis audaxviator (strain MP104C): glmU (B1I194)
- Desulfotalea psychrophila (strain LSv54 / DSM 12343): glmU (Q6AMF9)
- Dichelobacter nodosus (strain VCS1703A): glmU (A5EXL2)
- Dinoroseobacter shibae (strain DSM 16493 / NCIMB 14021 / DFL 12): glmU (A8LIS2)
- Ectopseudomonas mendocina (strain ymp) (Pseudomonas mendocina): glmU (A4Y185)
- Edwardsiella ictaluri (strain 93-146): glmU (C5BF42)
- Enterobacter sp. (strain 638): glmU (A4WGF8)
- Enterococcus faecalis (strain ATCC 700802 / V583): glmU (Q839U1)
- Erwinia tasmaniensis (strain DSM 17950 / CFBP 7177 / CIP 109463 / NCPPB 4357 / Et1/99): glmU (B2VCC9)
- Escherichia coli (strain 55989 / EAEC): glmU (B7L878)
- Escherichia coli (strain ATCC 8739 / DSM 1576 / NBRC 3972 / NCIMB 8545 / WDCM 00012 / Crooks): glmU (B1IX08)
- Escherichia coli (strain K12 / DH10B): glmU (B1X9V8)
- Escherichia coli (strain K12 / MC4100 / BW2952): glmU (C4ZZ08)
- Escherichia coli (strain K12): glmU (P0ACC7)
- Escherichia coli (strain SE11): glmU (B6I3W7)
- Escherichia coli (strain SMS-3-5 / SECEC): glmU (B1LL57)
- Escherichia coli (strain UTI89 / UPEC): glmU (Q1R4K5)
- Escherichia coli O127:H6 (strain E2348/69 / EPEC): glmU (B7UMJ5)
- Escherichia coli O139:H28 (strain E24377A / ETEC): glmU (A7ZTU1)
- Escherichia coli O157:H7: glmU (P0ACC8)
- Escherichia coli O157:H7 (strain EC4115 / EHEC): glmU (B5YXD4)
- Escherichia coli O17:K52:H18 (strain UMN026 / ExPEC): glmU (B7NF46)
- Escherichia coli O1:K1 / APEC: glmU (A1AHR2)
- Escherichia coli O45:K1 (strain S88 / ExPEC): glmU (B7MGF0)
- Escherichia coli O6:H1 (strain CFT073 / ATCC 700928 / UPEC): glmU (Q8FBT3)
- Escherichia coli O6:K15:H31 (strain 536 / UPEC): glmU (Q0TAX9)
- Escherichia coli O7:K1 (strain IAI39 / ExPEC): glmU (B7NR32)
- Escherichia coli O8 (strain IAI1): glmU (B7M586)
- Escherichia coli O81 (strain ED1a): glmU (B7N2G9)
- Escherichia coli O9:H4 (strain HS): glmU (A8A6J2)
- Escherichia fergusonii (strain ATCC 35469 / DSM 13698 / CCUG 18766 / IAM 14443 / JCM 21226 / LMG 7866 / NBRC 102419 / NCTC 12128 / CDC 0568-73): glmU (B7LK74)
- Exiguobacterium artemiae (strain DSM 17290 / CCUG 55495 / CIP 109462 / JCM 13490 / 255-15) (Exiguobacterium sibiricum): glmU (B1YGP5)
- Exiguobacterium sp. (strain ATCC BAA-1283 / AT1b): glmU (C4KZV1)
- Fervidobacterium nodosum (strain ATCC 35602 / DSM 5306 / Rt17-B1): glmU (A7HKM7)
- Francisella philomiragia subsp. philomiragia (strain ATCC 25017 / CCUG 19701 / FSC 153 / O#319-036): glmU (B0TZM4)
- Francisella tularensis subsp. holarctica (strain FTNF002-00 / FTA): glmU (A7NAF3)
- Francisella tularensis subsp. holarctica (strain LVS): glmU (Q2A4X7)
- Francisella tularensis subsp. holarctica (strain OSU18): glmU (Q0BN96)
- Francisella tularensis subsp. mediasiatica (strain FSC147): glmU (B2SFB5)
- Francisella tularensis subsp. novicida (strain ATCC 15482 / CCUG 33449 / U112): glmU (A0Q565)
- Francisella tularensis subsp. tularensis (strain FSC 198): glmU (Q14J62)
- Francisella tularensis subsp. tularensis (strain SCHU S4 / Schu 4): glmU (Q5NHR0)
- Francisella tularensis subsp. tularensis (strain WY96-3418): glmU (A4IZM7)
- Frankia casuarinae (strain DSM 45818 / CECT 9043 / HFP020203 / CcI3): glmU (Q2J5Y1)
- Fusobacterium nucleatum subsp. nucleatum (strain ATCC 25586 / DSM 15643 / BCRC 10681 / CIP 101130 / JCM 8532 / KCTC 2640 / LMG 13131 / VPI 4355): glmU (Q8RHM3)
- Geobacillus kaustophilus (strain HTA426): glmU (Q5L3V0)
- Geobacillus sp. (strain WCH70): glmU (C5D371)
- Geobacillus thermodenitrificans (strain NG80-2): glmU (A4IJC6)
- Geobacter metallireducens (strain ATCC 53774 / DSM 7210 / GS-15): glmU (Q39ZH2)
- Geobacter sulfurreducens (strain ATCC 51573 / DSM 12127 / PCA): glmU (Q74GH5)
- Geotalea daltonii (strain DSM 22248 / JCM 15807 / FRC-32) (Geobacter daltonii): glmU (B9M701)
- Geotalea uraniireducens (strain Rf4) (Geobacter uraniireducens): glmU (A5GDL4)
- Gillisella ampelina (strain ATCC BAA-846 / DSM 112012 / S4) (Agrobacterium vitis): glmU (B9JWC4)
- Glaesserella parasuis serovar 5 (strain SH0165) (Haemophilus parasuis): glmU (B8F3K4)
- Gloeobacter violaceus (strain ATCC 29082 / PCC 7421): glmU (Q7NNG8)
- Gloeothece citriformis (strain PCC 7424) (Cyanothece sp. (strain PCC 7424)): glmU (B7KIE0)
- Gluconacetobacter diazotrophicus (strain ATCC 49037 / DSM 5601 / CCUG 37298 / CIP 103539 / LMG 7603 / PAl5): glmU (A9HI46)
- Gluconobacter oxydans (strain 621H) (Gluconobacter suboxydans): glmU (Q5FUY6)
- Granulibacter bethesdensis (strain ATCC BAA-1260 / CGDNIH1): glmU (Q0BSR5)
- Haemophilus ducreyi (strain 35000HP / ATCC 700724): glmU (Q7VLE6)
- Haemophilus influenzae (strain 86-028NP): glmU (Q4QMS5)
- Haemophilus influenzae (strain ATCC 51907 / DSM 11121 / KW20 / Rd): glmU (P43889)
- Haemophilus influenzae (strain PittEE): glmU (A5UE94)
- Haemophilus influenzae (strain PittGG): glmU (A5UHD3)
- Hahella chejuensis (strain KCTC 2396): glmU (Q2S6P3)
- Halalkalibacterium halodurans (strain ATCC BAA-125 / DSM 18197 / FERM 7344 / JCM 9153 / C-125) (Bacillus halodurans): glmU (Q9KGJ6)
- Halorhodospira halophila (strain DSM 244 / SL1) (Ectothiorhodospira halophila (strain DSM 244 / SL1)): glmU (A1WZS9)
- Hamiltonella defensa subsp. Acyrthosiphon pisum (strain 5AT): glmU (C4K351)
- Helicobacter acinonychis (strain Sheeba): glmU (Q17XI1)
- Helicobacter hepaticus (strain ATCC 51449 / 3B1): glmU (Q7VIB6)
- Helicobacter pylori (strain ATCC 700392 / 26695) (Campylobacter pylori): glmU (O25393)
- Helicobacter pylori (strain HPAG1): glmU (Q1CTI8)
- Helicobacter pylori (strain J99 / ATCC 700824) (Campylobacter pylori J99): glmU (Q9ZLF6)
- Helicobacter pylori (strain P12): glmU (B6JLS1)
- Heliobacterium modesticaldum (strain ATCC 51547 / Ice1): glmU (B0TBA0)
- Herminiimonas arsenicoxydans: glmU (A4G9W6)
- Histophilus somni (strain 129Pt) (Haemophilus somnus): glmU (Q0I1G0)
- Histophilus somni (strain 2336) (Haemophilus somnus): glmU (B0UW09)
- Hydrogenobaculum sp. (strain Y04AAS1): glmU (B4U648)
- Hydrogenovibrio crunogenus (strain DSM 25203 / XCL-2) (Thiomicrospira crunogena): glmU (Q31DM2)
- Hyphomonas neptunium (strain ATCC 15444): glmU (Q0C4B0)
- Idiomarina loihiensis (strain ATCC BAA-735 / DSM 15497 / L2-TR): glmU (Q5QZH4)
- Jannaschia sp. (strain CCS1): glmU (Q28MG0)
- Janthinobacterium sp. (strain Marseille) (Minibacterium massiliensis): glmU (A6T3N4)
- Kineococcus radiotolerans (strain ATCC BAA-149 / DSM 14245 / SRS30216): glmU (A6W6V0)
- Klebsiella pneumoniae subsp. pneumoniae (strain ATCC 700721 / MGH 78578): glmU (A6TG34)
- Klebsiella variicola (strain 342) (Klebsiella pneumoniae): glmU (B5XZM7)
- Koribacter versatilis (strain Ellin345): glmU (Q1IQY5)
- Kosmotoga olearia (strain ATCC BAA-1733 / DSM 21960 / TBF 19.5.1): glmU (C5CFS2)
- Lactiplantibacillus plantarum (strain ATCC BAA-793 / NCIMB 8826 / WCFS1) (Lactobacillus plantarum): glmU (Q88Z86)
- Lactobacillus acidophilus (strain ATCC 700396 / NCK56 / N2 / NCFM): glmU (Q5FMG0)
- Lactobacillus delbrueckii subsp. bulgaricus (strain ATCC 11842 / DSM 20081 / BCRC 10696 / JCM 1002 / NBRC 13953 / NCIMB 11778 / NCTC 12712 / WDCM 00102 / Lb 14): glmU (Q1GBQ8)
- Lactobacillus delbrueckii subsp. bulgaricus (strain ATCC BAA-365 / Lb-18): glmU (Q04C57)
- Lactobacillus gasseri (strain ATCC 33323 / DSM 20243 / BCRC 14619 / CIP 102991 / JCM 1131 / KCTC 3163 / NCIMB 11718 / NCTC 13722 / AM63): glmU (Q046K2)
- Lactobacillus helveticus (strain DPC 4571): glmU (A8YX58)
- Lactobacillus johnsonii (strain CNCM I-12250 / La1 / NCC 533): glmU (Q74LH7)
- Lactococcus lactis subsp. cremoris (strain MG1363): glmU (A2RMV7)
- Lactococcus lactis subsp. cremoris (strain SK11): glmU (Q02WW6)
- Lactococcus lactis subsp. lactis (strain IL1403) (Streptococcus lactis): glmU (Q9CEF8)
- Latilactobacillus sakei subsp. sakei (strain 23K) (Lactobacillus sakei subsp. sakei): glmU (Q38V29)
- Lawsonia intracellularis (strain PHE/MN1-00): glmU (Q1MQ72)
- Legionella pneumophila (strain Corby): glmU (A5II48)
- Legionella pneumophila (strain Lens): glmU (Q5WST8)
- Legionella pneumophila (strain Paris): glmU (Q5X112)
- Legionella pneumophila subsp. pneumophila (strain Philadelphia 1 / ATCC 33152 / DSM 7513): glmU (Q5ZRK6)
- Leifsonia xyli subsp. xyli (strain CTCB07): glmU (Q6ADP6)
- Levilactobacillus brevis (strain ATCC 367 / BCRC 12310 / CIP 105137 / JCM 1170 / LMG 11437 / NCIMB 947 / NCTC 947) (Lactobacillus brevis): glmU (Q03T39)
- Ligilactobacillus salivarius (strain UCC118) (Lactobacillus salivarius): glmU (Q1WV55)
- Limosilactobacillus fermentum (strain NBRC 3956 / LMG 18251) (Lactobacillus fermentum): glmU (B2GFE2)
- Limosilactobacillus reuteri (strain DSM 20016) (Lactobacillus reuteri): glmU (A5VI16)
- Limosilactobacillus reuteri subsp. reuteri (strain JCM 1112) (Lactobacillus reuteri): glmU (B2G5J5)
- Listeria innocua serovar 6a (strain ATCC BAA-680 / CLIP 11262): glmU (Q92F69)
- Listeria monocytogenes serotype 4a (strain HCC23): glmU (B8DGM7)
